Pathway figure: Biogenesis and functions of miRNA
Paper: The Role of microRNAs in Epithelial Ovarian Cancer Metastasis. Vu Hong Loan Nguyen, et al. Int J Mol Sci. 2020 Oct;21(19):7093. PMC7583982, F1
Automatic matches of the figure's words to Homo sapiens gene names (unchecked): DGCR8, DROSHA, PAN2, PAN3

Caption: Biogenesis and functions of miRNA. MicroRNAs (miRNAs) are usually transcribed by polymerase II in the nucleus to generate primary microRNAs (pri-miRNA) transcripts. In the canonical pathway, the maturation of miRNAs is then performed by the microprocessor complex comprising of DROSHA, RNase III, and DCGR8. The microprocessor complex cleaves both strands of pri-miRNAs near the base of the primary stem loop, generating pre-miRNAs. Following cleavage, pre-miRNAs are actively transported from the nucleus to the cytoplasm by the Exportin 5/Ran-GTP complex. In the cytoplasm, RNase III endonuclease Dicer recognizes and cleaves pre-miRNA near the terminal loop, releasing a small RNA duplex. Subsequently, either strand (-5p or -3p) of the miRNA duplex is loaded into an AGO protein to form a miRNA-induced silencing complex (miRISC). Functionally, miRNAs direct the miRISC complex to target genes and modulate its expression by promoting either mRNA degradation and/or translation inhibition in the cytoplasm. The AGO protein of miRISC complex binds GW182 family proteins, which serve as scaffolds for multiple proteins including PAN2/3, and CCR4-NOT complexes. While the miRISC complex hinders the binding of eIF4F complex, PAN2/3 and CCR4-NOT mediate the poly(A) deadenylation of target mRNAs. The target mRNA is further decapped by a decapping complex and subjected to degradation via the exoribonuclease XRN1. In addition, the miRISC complex can be transported into the nucleus via Importin 8/RAN-GTP complex and binds to target gene promoters to regulate its transcription.
